Left side:
- 1-(9Z-octadecenoyl)-sn-glycero-3-phosphocholine [1-O-oleoyl-sn-glycero-3-phosphocholine]: CHEBI:28610; formula C26H52NO7P, charge 0; SMILES CCCCCCCC/C=C\CCCCCCCC(=O)OC[C@@H](O)COP(=O)([O-])OCC[N+](C)(C)C
- hexadecanoyl-CoA [palmitoyl-CoA(4−)]: CHEBI:57379; formula C37H62N7O17P3S, charge -4; SMILES CCCCCCCCCCCCCCCC(=O)SCCNC(=O)CCNC(=O)[C@H](O)C(C)(C)COP(=O)([O-])OP(=O)([O-])OC[C@H]1O[C@@H](n2cnc3c(N)ncnc32)[C@H](O)[C@@H]1OP(=O)([O-])[O-]
Right side:
- 1-(9Z-octadecenoyl)-2-hexadecanoyl-sn-glycero-3-phosphocholine [1-oleoyl-2-palmitoyl-sn-glycero-3-phosphocholine]: CHEBI:74667; formula C42H82NO8P, charge 0; SMILES CCCCCCCC/C=C\CCCCCCCC(=O)OC[C@H](COP(=O)([O-])OCC[N+](C)(C)C)OC(=O)CCCCCCCCCCCCCCC
- CoA [coenzyme A(4−)]: CHEBI:57287; formula C21H32N7O16P3S, charge -4; SMILES CC(C)(COP(=O)([O-])OP(=O)([O-])OC[C@H]1O[C@@H](n2cnc3c(N)ncnc32)[C@H](O)[C@@H]1OP(=O)([O-])[O-])[C@@H](O)C(=O)NCCC(=O)NCCS
Reaction SMILES (left to right): CCCCCCCC/C=C\CCCCCCCC(=O)OC[C@@H](O)COP(=O)([O-])OCC[N+](C)(C)C.CCCCCCCCCCCCCCCC(=O)SCCNC(=O)CCNC(=O)[C@H](O)C(C)(C)COP(=O)([O-])OP(=O)([O-])OC[C@H]1O[C@@H](N2C=NC3=C2N=CN=C3N)[C@H](O)[C@@H]1OP(=O)([O-])[O-]>>CCCCCCCC/C=C\CCCCCCCC(=O)OC[C@H](COP(=O)([O-])OCC[N+](C)(C)C)OC(=O)CCCCCCCCCCCCCCC.CC(C)(COP(=O)([O-])OP(=O)([O-])OC[C@H]1O[C@@H](N2C=NC3=C2N=CN=C3N)[C@H](O)[C@@H]1OP(=O)([O-])[O-])[C@@H](O)C(=O)NCCC(=O)NCCS
Status: approved, chemically balanced.

Enzymes curated in Swiss-Prot (8 proteins, 5 organisms):
- Homo sapiens (Human): LPCAT3, Lysophospholipid acyltransferase 5 (Q6P1A2; physiological direction left-to-right; experimental; PMID:18195019, PMID:18772128); LPCAT1, Lysophosphatidylcholine acyltransferase 1 (Q8NF37; physiological direction left-to-right; by similarity)
- Mus musculus (Mouse): Lpcat1, Lysophosphatidylcholine acyltransferase 1 (Q3TFD2; physiological direction left-to-right; experimental; PMID:16704971); Lpcat3, Lysophospholipid acyltransferase 5 (Q91V01; physiological direction left-to-right; by similarity)
- Bos taurus (Bovine): LPCAT3, Lysophospholipid acyltransferase 5 (Q3SZL3; physiological direction left-to-right; by similarity)
- Danio rerio (Zebrafish) (Brachydanio rerio): lpcat1, Lysophosphatidylcholine acyltransferase 1 (Q1LWG4; physiological direction left-to-right; by similarity)
- Rattus norvegicus (Rat): Lpcat1, Lysophosphatidylcholine acyltransferase 1 (Q1HAQ0; physiological direction left-to-right; by similarity); Lpcat3, Lysophospholipid acyltransferase 5 (Q5FVN0; physiological direction left-to-right; by similarity)

Literature: PMID:18195019, PMID:21173190, PMID:18772128, PMID:16704971

These participants make up RHEA:37383: 1-(9Z-octadecenoyl)-sn-glycero-3-phosphocholine + hexadecanoyl-CoA = 1-(9Z-octadecenoyl)-2-hexadecanoyl-sn-glycero-3-phosphocholine + CoA
Gene Ontology function: GO:0047184 1-acylglycerophosphocholine O-acyltransferase activity
Specific form of: a 1-acyl-sn-glycero-3-phosphocholine + hexadecanoyl-CoA = 1-acyl-2-hexadecanoyl-sn-glycero-3-phosphocholine + CoA (RHEA:37803)
